Cpe (MGI:MGI:101932)
Organism: Mus musculus
Type: Gene Ontology causal activity model

Annotated activities:
- Cpe has carboxypeptidase activity; occurs in pituitary gland [PMID 7663508]
- Cpe has carboxypeptidase activity; occurs in pancreas [PMID 7663508]
- Cpe acts causally upstream of or within insulin processing (occurs in pancreas) [PMID 7663508]
- Cpe acts causally upstream of or within protein localization to secretory granule (input Pomc) [PMID 16219686]
- Cpe acts causally upstream of or within peptide hormone secretion (input Pomc) [PMID 16219686]
- Cpe has protein binding; input Scg3 [PMID 16219686]
- Cpe has protein binding; input Pomc [PMID 16219686]
Other statements:
- Cpe (located in secretory granule membrane) [PMID 16219686]